Reaction class: N0-N3a:*-C3a:*-*
KEGG reaction class RC03209 (atom-type changes at the reaction centre, the different atoms and the matched atoms)

Substrate-product pairs
* Ammonia / Hydrogen cyanide

Reactions
* Hydrogen cyanide + 2 H2O <=> Ammonia + Formate (R00152)

Pathways
* Cyanoamino acid metabolism (rn00460)
* Metabolic pathways (rn01100)

Orthologs
* cyanide dihydratase [EC:3.5.5.-] (K18282)
